One subsystem of iEcSMS35_1347, a genome-scale metabolic model of Escherichia coli SMS-3-5: 246 reactions and 24 genes (part 1 of 2).

1. Acyl-(acyl carrier protein):phosphate acyltransferase (C12:0)
   Dodecanoyl-ACP (n-C12:0ACP) + H+ + Phosphate -> Acyl carrier protein + Dodecanoly-phosphate (n-C12:0)  (cytosol)
   Genes: acpP [EcSMS35_2033] and plsX [EcSMS35_2037]

2. Acyl-phosphate:glycerol-3-phosphate acyltransferase (C12:0)
   Dodecanoly-phosphate (n-C12:0) + Glycerol 3-phosphate -> 1-dodecanoyl-sn-glycerol 3-phosphate + H+ + Phosphate  (cytosol)
   Genes: EcSMS35_3352

3. 1-tetradecanoyl-sn-glycerol 3-phosphate O-acyltransferase (n-C12:0), EC 2.3.1.51
   1-dodecanoyl-sn-glycerol 3-phosphate + Dodecanoyl-ACP (n-C12:0ACP) -> Acyl carrier protein + 1,2-didodecanoyl-sn-glycerol 3-phosphate  (cytosol)
   Genes: plsC [EcSMS35_3309]

4. CDP-diacylglycerol synthetase (n-C12:0), EC 2.7.7.41
   CTP + H+ + 1,2-didodecanoyl-sn-glycerol 3-phosphate -> CDP-1,2-didodecanoylglycerol + Diphosphate  (cytosol)
   Genes: cdsA1 [EcSMS35_0186]

5. CDP-Diacylglycerol pyrophostatase (n-C12:0), EC 3.6.1.26
   CDP-1,2-didodecanoylglycerol + H2O -> CMP + 2 H+ + 1,2-didodecanoyl-sn-glycerol 3-phosphate  (cytosol)
   Genes: cdh [EcSMS35_4358]

6. Phosphatidate phosphatase (n-C12:0)
   H2O + 1,2-didodecanoyl-sn-glycerol 3-phosphate -> 1,2-Diacyl-sn-glycerol (didodecanoyl, n-C12:0) + Phosphate  (cytosol)
   Genes: pgpB [EcSMS35_1851]

7. Diacylglycerol kinase (n-C12:0)
   1,2-Diacyl-sn-glycerol (didodecanoyl, n-C12:0) + ATP -> ADP + H+ + 1,2-didodecanoyl-sn-glycerol 3-phosphate  (cytosol)
   Genes: dgkA [EcSMS35_4504]

8. Phosphatidylserine syntase (n-C12:0), EC 2.7.8.8
   CDP-1,2-didodecanoylglycerol + L-Serine -> CMP + H+ + Phosphatidylserine (didodecanoyl, n-C12:0)  (cytosol)
   Genes: pssA [EcSMS35_2738]

9. Phosphatidylserine decarboxylase (n-C12:0), EC 4.1.1.65
   H+ + Phosphatidylserine (didodecanoyl, n-C12:0) -> CO2 + Phosphatidylethanolamine (didodecanoyl, n-C12:0)  (cytosol)
   Genes: psd [EcSMS35_4631]

10. Phosphatidylglycerol synthase (n-C12:0), EC 2.7.8.5
   CDP-1,2-didodecanoylglycerol + Glycerol 3-phosphate -> CMP + H+ + Phosphatidylglycerophosphate (didodecanoyl, n-C12:0)  (cytosol)
   Genes: pgsA [EcSMS35_1271]

11. Phosphatidylglycerol phosphate phosphatase (n-C14:0), EC 3.1.3.27
   H2O + Phosphatidylglycerophosphate (didodecanoyl, n-C12:0) -> Phosphatidylglycerol (didodecanoyl, n-C12:0) + Phosphate  (cytosol)
   Genes: pgpB [EcSMS35_1851] or pgpA [EcSMS35_0454]

12. Lysophospholipase L2 (acyltransferase, 2-acyl-glycerophosphoethanolamine, n-C12:0)
   2-Acyl-sn-glycero-3-phosphoethanolamine (n-C12:0) + Phosphatidylglycerol (didodecanoyl, n-C12:0) -> Acyl phosphatidylglycerol (n-C12:0) + Sn-Glycero-3-phosphoethanolamine  (cytosol)
   Genes: pldB [EcSMS35_4192]

13. Glycerophosphodiester phosphodiesterase (Glycerophosphoethanolamine), EC 3.1.4.46, 3.1.4.2
   Sn-Glycero-3-phosphoethanolamine + H2O -> Ethanolamine + Glycerol 3-phosphate + H+  (cytosol)
   Genes: EcSMS35_3727

14. Acyl-phosphate:glycerol-3-phosphate acyltransferase (C14:0)
   Glycerol 3-phosphate + Tetradecanoyl-phosphate (n-C14:0) -> 1-tetradecanoyl-sn-glycerol 3-phosphate + H+ + Phosphate  (cytosol)
   Genes: EcSMS35_3352

15. 1-tetradecanoyl-sn-glycerol 3-phosphate O-acyltransferase (n-C14:0), EC 2.3.1.51
   1-tetradecanoyl-sn-glycerol 3-phosphate + Myristoyl-ACP (n-C14:0ACP) -> Acyl carrier protein + 1,2-ditetradecanoyl-sn-glycerol 3-phosphate  (cytosol)
   Genes: plsC [EcSMS35_3309]

16. CDP-diacylglycerol synthetase (n-C14:0), EC 2.7.7.41
   CTP + H+ + 1,2-ditetradecanoyl-sn-glycerol 3-phosphate -> CDP-1,2-ditetradecanoylglycerol + Diphosphate  (cytosol)
   Genes: cdsA1 [EcSMS35_0186]

17. CDP-Diacylglycerol pyrophostatase (n-C14:0), EC 3.6.1.26
   CDP-1,2-ditetradecanoylglycerol + H2O -> CMP + 2 H+ + 1,2-ditetradecanoyl-sn-glycerol 3-phosphate  (cytosol)
   Genes: cdh [EcSMS35_4358]

18. Phosphatidate phosphatase (n-C14:0)
   H2O + 1,2-ditetradecanoyl-sn-glycerol 3-phosphate -> 1,2-Diacyl-sn-glycerol (ditetradecanoyl, n-C14:0) + Phosphate  (cytosol)
   Genes: pgpB [EcSMS35_1851]

19. Diacylglycerol kinase (n-C14:0)
   1,2-Diacyl-sn-glycerol (ditetradecanoyl, n-C14:0) + ATP -> ADP + H+ + 1,2-ditetradecanoyl-sn-glycerol 3-phosphate  (cytosol)
   Genes: dgkA [EcSMS35_4504]

20. Phosphatidylserine syntase (n-C14:0)
   CDP-1,2-ditetradecanoylglycerol + L-Serine -> CMP + H+ + Phosphatidylserine (ditetradecanoyl, n-C14:0)  (cytosol)
   Genes: pssA [EcSMS35_2738]

21. Phosphatidylserine decarboxylase (n-C14:0)
   H+ + Phosphatidylserine (ditetradecanoyl, n-C14:0) -> CO2 + Phosphatidylethanolamine (ditetradecanoyl, n-C14:0)  (cytosol)
   Genes: psd [EcSMS35_4631]

22. Phosphatidylglycerol synthase (n-C14:0)
   CDP-1,2-ditetradecanoylglycerol + Glycerol 3-phosphate -> CMP + H+ + Phosphatidylglycerophosphate (ditetradecanoyl, n-C14:0)  (cytosol)
   Genes: pgsA [EcSMS35_1271]

23. Phosphatidylglycerol phosphate phosphatase (n-C14:0)
   H2O + Phosphatidylglycerophosphate (ditetradecanoyl, n-C14:0) -> Phosphatidylglycerol (ditetradecanoyl, n-C14:0) + Phosphate  (cytosol)
   Genes: pgpB [EcSMS35_1851] or pgpA [EcSMS35_0454]

24. Lysophospholipase L2 (acyltransferase, 2-acyl-glycerophosphoethanolamine, n-C14:0)
   2-Acyl-sn-glycero-3-phosphoethanolamine (n-C14:0) + Phosphatidylglycerol (ditetradecanoyl, n-C14:0) -> Acyl phosphatidylglycerol (n-C14:0) + Sn-Glycero-3-phosphoethanolamine  (cytosol)
   Genes: pldB [EcSMS35_4192]

25. Lysophospholipase L2 (acyltransferase, 2-acyl-glycerophosphoglycerol, n-C14:0)
   2-Acyl-sn-glycero-3-phosphoglycerol (n-C14:0) + Phosphatidylglycerol (ditetradecanoyl, n-C14:0) -> Acyl phosphatidylglycerol (n-C14:0) + Glycerophosphoglycerol  (cytosol)
   Genes: pldB [EcSMS35_4192]

26. Glycerophosphodiester phosphodiesterase (Glycerophosphoglycerol), EC 3.1.4.46
   Glycerophosphoglycerol + H2O -> Glycerol 3-phosphate + Glycerol + H+  (cytosol)
   Genes: EcSMS35_3727

27. Acyl-phosphate:glycerol-3-phosphate acyltransferase (C14:1)
   Glycerol 3-phosphate + Tetradecanoyl-phosphate (n-C14:1) -> 1-tetradec-7-enoyl-sn-glycerol 3-phosphate + H+ + Phosphate  (cytosol)
   Genes: EcSMS35_3352

28. 1-tetradec-7-enoyl-sn-glycerol 3-phosphate O-acyltransferase (n-C14:1), EC 2.3.1.51
   1-tetradec-7-enoyl-sn-glycerol 3-phosphate + Cis-tetradec-7-enoyl-[acyl-carrier protein] (n-C14:1) -> Acyl carrier protein + 1,2-ditetradec-7-enoyl-sn-glycerol 3-phosphate  (cytosol)
   Genes: plsC [EcSMS35_3309]

29. CDP-diacylglycerol synthetase (n-C14:1), EC 2.7.7.41
   CTP + H+ + 1,2-ditetradec-7-enoyl-sn-glycerol 3-phosphate -> CDP-1,2-ditetradec-7-enoylglycerol + Diphosphate  (cytosol)
   Genes: cdsA1 [EcSMS35_0186]

30. CDP-Diacylglycerol pyrophostatase (n-C14:1), EC 3.6.1.26
   CDP-1,2-ditetradec-7-enoylglycerol + H2O -> CMP + 2 H+ + 1,2-ditetradec-7-enoyl-sn-glycerol 3-phosphate  (cytosol)
   Genes: cdh [EcSMS35_4358]

31. Phosphatidate phosphatase (n-C14:1)
   H2O + 1,2-ditetradec-7-enoyl-sn-glycerol 3-phosphate -> 1,2-Diacyl-sn-glycerol (ditetradec-7-enoyl, n-C14:1) + Phosphate  (cytosol)
   Genes: pgpB [EcSMS35_1851]

32. Diacylglycerol kinase (n-C14:1)
   1,2-Diacyl-sn-glycerol (ditetradec-7-enoyl, n-C14:1) + ATP -> ADP + H+ + 1,2-ditetradec-7-enoyl-sn-glycerol 3-phosphate  (cytosol)
   Genes: dgkA [EcSMS35_4504]

33. Phosphatidylserine syntase (n-C14:1)
   CDP-1,2-ditetradec-7-enoylglycerol + L-Serine -> CMP + H+ + Phosphatidylserine (ditetradec-7-enoyl, n-C14:1)  (cytosol)
   Genes: pssA [EcSMS35_2738]

34. Phosphatidylserine decarboxylase (n-C14:1)
   H+ + Phosphatidylserine (ditetradec-7-enoyl, n-C14:1) -> CO2 + Phosphatidylethanolamine (ditetradec-7-enoyl, n-C14:1)  (cytosol)
   Genes: psd [EcSMS35_4631]

35. Phosphatidylglycerol synthase (n-C14:1)
   CDP-1,2-ditetradec-7-enoylglycerol + Glycerol 3-phosphate -> CMP + H+ + Phosphatidylglycerophosphate (ditetradec-7-enoyl, n-C14:1)  (cytosol)
   Genes: pgsA [EcSMS35_1271]

36. Phosphatidylglycerol phosphate phosphatase (n-C14:1)
   H2O + Phosphatidylglycerophosphate (ditetradec-7-enoyl, n-C14:1) -> Phosphatidylglycerol (ditetradec-7-enoyl, n-C14:1) + Phosphate  (cytosol)
   Genes: pgpB [EcSMS35_1851] or pgpA [EcSMS35_0454]

37. Lysophospholipase L2 (acyltransferase, 2-acyl-glycerophosphoethanolamine, n-C14:1)
   2-Acyl-sn-glycero-3-phosphoethanolamine (n-C14:1) + Phosphatidylglycerol (ditetradec-7-enoyl, n-C14:1) -> Acyl phosphatidylglycerol (n-C14:1) + Sn-Glycero-3-phosphoethanolamine  (cytosol)
   Genes: pldB [EcSMS35_4192]

38. Lysophospholipase L2 (acyltransferase, 2-acyl-glycerophosphoglycerol, n-C14:1)
   2-Acyl-sn-glycero-3-phosphoglycerol (n-C14:1) + Phosphatidylglycerol (ditetradec-7-enoyl, n-C14:1) -> Acyl phosphatidylglycerol (n-C14:1) + Glycerophosphoglycerol  (cytosol)
   Genes: pldB [EcSMS35_4192]

39. Acyl-phosphate:glycerol-3-phosphate acyltransferase (C16:0)
   Glycerol 3-phosphate + Hexadecanoyl-phosphate (n-C16:0) -> 1-hexadecanoyl-sn-glycerol 3-phosphate + H+ + Phosphate  (cytosol)
   Genes: EcSMS35_3352

40. 1-hexadecanoyl-sn-glycerol 3-phosphate O-acyltransferase (n-C16:0), EC 2.3.1.51
   1-hexadecanoyl-sn-glycerol 3-phosphate + Palmitoyl-ACP (n-C16:0ACP) -> Acyl carrier protein + 1,2-dihexadecanoyl-sn-glycerol 3-phosphate  (cytosol)
   Genes: plsC [EcSMS35_3309]

41. CDP-diacylglycerol synthetase (n-C16:0), EC 2.7.7.41
   CTP + H+ + 1,2-dihexadecanoyl-sn-glycerol 3-phosphate -> CDP-1,2-dihexadecanoylglycerol + Diphosphate  (cytosol)
   Genes: cdsA1 [EcSMS35_0186]

42. CDP-Diacylglycerol pyrophostatase (n-C16:0), EC 3.6.1.26
   CDP-1,2-dihexadecanoylglycerol + H2O -> CMP + 2 H+ + 1,2-dihexadecanoyl-sn-glycerol 3-phosphate  (cytosol)
   Genes: cdh [EcSMS35_4358]

43. Phosphatidate phosphatase (n-C16:0), EC 3.1.3.4
   H2O + 1,2-dihexadecanoyl-sn-glycerol 3-phosphate -> 1,2-Diacyl-sn-glycerol (dihexadecanoyl, n-C16:0) + Phosphate  (cytosol)
   Genes: pgpB [EcSMS35_1851]

44. Diacylglycerol kinase (n-C16:0), EC 2.7.1.107
   1,2-Diacyl-sn-glycerol (dihexadecanoyl, n-C16:0) + ATP -> ADP + H+ + 1,2-dihexadecanoyl-sn-glycerol 3-phosphate  (cytosol)
   Genes: dgkA [EcSMS35_4504]

45. Phosphatidylserine syntase (n-C16:0), EC 2.7.8.8
   CDP-1,2-dihexadecanoylglycerol + L-Serine -> CMP + H+ + Phosphatidylserine (dihexadecanoyl, n-C16:0)  (cytosol)
   Genes: pssA [EcSMS35_2738]

46. Phosphatidylserine decarboxylase (n-C16:0), EC 4.1.1.65
   H+ + Phosphatidylserine (dihexadecanoyl, n-C16:0) -> CO2 + Phosphatidylethanolamine (dihexadecanoyl, n-C16:0)  (cytosol)
   Genes: psd [EcSMS35_4631]

47. Phosphatidylglycerol synthase (n-C16:0), EC 2.7.8.5
   CDP-1,2-dihexadecanoylglycerol + Glycerol 3-phosphate -> CMP + H+ + Phosphatidylglycerophosphate (dihexadecanoyl, n-C16:0)  (cytosol)
   Genes: pgsA [EcSMS35_1271]

48. Phosphatidylglycerol phosphate phosphatase (n-C16:0), EC 3.1.3.27
   H2O + Phosphatidylglycerophosphate (dihexadecanoyl, n-C16:0) -> Phosphatidylglycerol (dihexadecanoyl, n-C16:0) + Phosphate  (cytosol)
   Genes: pgpA [EcSMS35_0454] or pgpB [EcSMS35_1851]

49. Lysophospholipase L2 (acyltransferase, 2-acyl-glycerophosphoethanolamine, n-C16:0)
   2-Acyl-sn-glycero-3-phosphoethanolamine (n-C16:0) + Phosphatidylglycerol (dihexadecanoyl, n-C16:0) -> Acyl phosphatidylglycerol (n-C16:0) + Sn-Glycero-3-phosphoethanolamine  (cytosol)
   Genes: pldB [EcSMS35_4192]

50. Lysophospholipase L2 (acyltransferase, 2-acyl-glycerophosphoglycerol, n-C16:0)
   2-Acyl-sn-glycero-3-phosphoglycerol (n-C16:0) + Phosphatidylglycerol (dihexadecanoyl, n-C16:0) -> Acyl phosphatidylglycerol (n-C16:0) + Glycerophosphoglycerol  (cytosol)
   Genes: pldB [EcSMS35_4192]

51. Acyl-phosphate:glycerol-3-phosphate acyltransferase (C16:1)
   Glycerol 3-phosphate + Hexadecanoyl-phosphate (n-C16:1) -> 1-hexadec-9-enoyl-sn-glycerol 3-phosphate + H+ + Phosphate  (cytosol)
   Genes: EcSMS35_3352

52. 1-hexadec-7-enoyl-sn-glycerol 3-phosphate O-acyltransferase (n-C16:1), EC 2.3.1.51
   1-hexadec-9-enoyl-sn-glycerol 3-phosphate + Cis-hexadec-9-enoyl-[acyl-carrier protein] (n-C16:1) -> Acyl carrier protein + 1,2-dihexadec-9-enoyl-sn-glycerol 3-phosphate  (cytosol)
   Genes: plsC [EcSMS35_3309]

53. CDP-diacylglycerol synthetase (n-C16:1), EC 2.7.7.41
   CTP + H+ + 1,2-dihexadec-9-enoyl-sn-glycerol 3-phosphate -> CDP-1,2-dihexadec-9-enoylglycerol + Diphosphate  (cytosol)
   Genes: cdsA1 [EcSMS35_0186]

54. CDP-Diacylglycerol pyrophostatase (n-C16:1), EC 3.6.1.26
   CDP-1,2-dihexadec-9-enoylglycerol + H2O -> CMP + 2 H+ + 1,2-dihexadec-9-enoyl-sn-glycerol 3-phosphate  (cytosol)
   Genes: cdh [EcSMS35_4358]

55. Phosphatidate phosphatase (n-C16:1)
   H2O + 1,2-dihexadec-9-enoyl-sn-glycerol 3-phosphate -> 1,2-Diacyl-sn-glycerol (dihexadec-9-enoyl, n-C16:1) + Phosphate  (cytosol)
   Genes: pgpB [EcSMS35_1851]

56. Diacylglycerol kinase (n-C16:1)
   1,2-Diacyl-sn-glycerol (dihexadec-9-enoyl, n-C16:1) + ATP -> ADP + H+ + 1,2-dihexadec-9-enoyl-sn-glycerol 3-phosphate  (cytosol)
   Genes: dgkA [EcSMS35_4504]

57. Phosphatidylserine syntase (n-C16:1), EC 2.7.8.8
   CDP-1,2-dihexadec-9-enoylglycerol + L-Serine -> CMP + H+ + Phosphatidylserine (dihexadec-9-enoyl, n-C16:1)  (cytosol)
   Genes: pssA [EcSMS35_2738]

58. Phosphatidylserine decarboxylase (n-C16:1), EC 4.1.1.65
   H+ + Phosphatidylserine (dihexadec-9-enoyl, n-C16:1) -> CO2 + Phosphatidylethanolamine (dihexadec-9enoyl, n-C16:1)  (cytosol)
   Genes: psd [EcSMS35_4631]

59. Cyclopropane fatty acid synthase (Phosphatidylethanolamine, n-C16:0), EC 2.1.1.79
   2 S-Adenosyl-L-methionine + Phosphatidylethanolamine (dihexadec-9enoyl, n-C16:1) -> 2 S-Adenosyl-L-homocysteine + Cyclopropane phosphatidylethanolamine (dihexadec-9,10-cyclo-anoyl, n-C16:0 cyclo) + 2 H+  (cytosol)
   Genes: cfa [EcSMS35_1536]

60. Phosphatidylglycerol synthase (n-C16:1), EC 2.7.8.5
   CDP-1,2-dihexadec-9-enoylglycerol + Glycerol 3-phosphate -> CMP + H+ + Phosphatidylglycerophosphate (dihexadec-9-enoyl, n-C16:1)  (cytosol)
   Genes: pgsA [EcSMS35_1271]

61. Phosphatidylglycerol phosphate phosphatase (n-C16:1), EC 3.1.3.27
   H2O + Phosphatidylglycerophosphate (dihexadec-9-enoyl, n-C16:1) -> Phosphatidylglycerol (dihexadec-9-enoyl, n-C16:1) + Phosphate  (cytosol)
   Genes: pgpB [EcSMS35_1851] or pgpA [EcSMS35_0454]

62. Cyclopropane fatty acid synthase (Phosphatidylglycerol, n-C16:0), EC 2.1.1.79
   2 S-Adenosyl-L-methionine + Phosphatidylglycerol (dihexadec-9-enoyl, n-C16:1) -> 2 S-Adenosyl-L-homocysteine + Cyclopropane phosphatidylglycerol (dihexadec-9,10-cyclo-anoyl, n-C16:0 cyclo) + 2 H+  (cytosol)
   Genes: cfa [EcSMS35_1536]

63. Lysophospholipase L2 (acyltransferase, 2-acyl-glycerophosphoethanolamine, n-C16:1)
   2-Acyl-sn-glycero-3-phosphoethanolamine (n-C16:1) + Phosphatidylglycerol (dihexadec-9-enoyl, n-C16:1) -> Acyl phosphatidylglycerol (n-C16:1) + Sn-Glycero-3-phosphoethanolamine  (cytosol)
   Genes: pldB [EcSMS35_4192]

64. Lysophospholipase L2 (acyltransferase, 2-acyl-glycerophosphoglycerol, n-C16:1)
   2-Acyl-sn-glycero-3-phosphoglycerol (n-C16:1) + Phosphatidylglycerol (dihexadec-9-enoyl, n-C16:1) -> Acyl phosphatidylglycerol (n-C16:1) + Glycerophosphoglycerol  (cytosol)
   Genes: pldB [EcSMS35_4192]

65. Acyl-phosphate:glycerol-3-phosphate acyltransferase (C18:0)
   Glycerol 3-phosphate + Octadecanoyl-phosphate (n-C18:0) -> 1-octadecanoyl-sn-glycerol 3-phosphate + H+ + Phosphate  (cytosol)
   Genes: EcSMS35_3352

66. 1-octadecanoyl-sn-glycerol 3-phosphate O-acyltransferase (n-C18:0), EC 2.3.1.51
   1-octadecanoyl-sn-glycerol 3-phosphate + Octadecanoyl-ACP (n-C18:0ACP) -> Acyl carrier protein + 1,2-dioctadecanoyl-sn-glycerol 3-phosphate  (cytosol)
   Genes: plsC [EcSMS35_3309]

67. CDP-diacylglycerol synthetase (n-C18:0), EC 2.7.7.41
   CTP + H+ + 1,2-dioctadecanoyl-sn-glycerol 3-phosphate -> CDP-1,2-dioctadecanoylglycerol + Diphosphate  (cytosol)
   Genes: cdsA1 [EcSMS35_0186]

68. CDP-Diacylglycerol pyrophostatase (n-C18:0), EC 3.6.1.26
   CDP-1,2-dioctadecanoylglycerol + H2O -> CMP + 2 H+ + 1,2-dioctadecanoyl-sn-glycerol 3-phosphate  (cytosol)
   Genes: cdh [EcSMS35_4358]

69. Phosphatidate phosphatase (n-C18:0)
   H2O + 1,2-dioctadecanoyl-sn-glycerol 3-phosphate -> 1,2-Diacyl-sn-glycerol (dioctadecanoyl, n-C18:0) + Phosphate  (cytosol)
   Genes: pgpB [EcSMS35_1851]

70. Diacylglycerol kinase (n-C18:0)
   1,2-Diacyl-sn-glycerol (dioctadecanoyl, n-C18:0) + ATP -> ADP + H+ + 1,2-dioctadecanoyl-sn-glycerol 3-phosphate  (cytosol)
   Genes: dgkA [EcSMS35_4504]

71. Phosphatidylserine syntase (n-C18:0), EC 2.7.8.8
   CDP-1,2-dioctadecanoylglycerol + L-Serine -> CMP + H+ + Phosphatidylserine (dioctadecanoyl, n-C18:0)  (cytosol)
   Genes: pssA [EcSMS35_2738]

72. Phosphatidylserine decarboxylase (n-C18:0), EC 4.1.1.65
   H+ + Phosphatidylserine (dioctadecanoyl, n-C18:0) -> CO2 + Phosphatidylethanolamine (dioctadecanoyl, n-C18:0)  (cytosol)
   Genes: psd [EcSMS35_4631]

73. Phosphatidylglycerol synthase (n-C18:0), EC 2.7.8.5
   CDP-1,2-dioctadecanoylglycerol + Glycerol 3-phosphate -> CMP + H+ + Phosphatidylglycerophosphate (dioctadecanoyl, n-C18:0)  (cytosol)
   Genes: pgsA [EcSMS35_1271]

74. Phosphatidylglycerol phosphate phosphatase (n-C18:0), EC 3.1.3.27
   H2O + Phosphatidylglycerophosphate (dioctadecanoyl, n-C18:0) -> Phosphatidylglycerol (dioctadecanoyl, n-C18:0) + Phosphate  (cytosol)
   Genes: pgpA [EcSMS35_0454] or pgpB [EcSMS35_1851]

75. Lysophospholipase L2 (acyltransferase, 2-acyl-glycerophosphoethanolamine, n-C18:0)
   2-Acyl-sn-glycero-3-phosphoethanolamine (n-C18:0) + Phosphatidylglycerol (dioctadecanoyl, n-C18:0) -> Acyl phosphatidylglycerol (n-C18:0) + Sn-Glycero-3-phosphoethanolamine  (cytosol)
   Genes: pldB [EcSMS35_4192]

76. Lysophospholipase L2 (acyltransferase, 2-acyl-glycerophosphoglycerol, n-C18:0)
   2-Acyl-sn-glycero-3-phosphoglycerol (n-C18:0) + Phosphatidylglycerol (dioctadecanoyl, n-C18:0) -> Acyl phosphatidylglycerol (n-C18:0) + Glycerophosphoglycerol  (cytosol)
   Genes: pldB [EcSMS35_4192]

77. Acyl-phosphate:glycerol-3-phosphate acyltransferase (C18:1)
   Glycerol 3-phosphate + Octadecanoyl-phosphate (n-C18:1) -> 1-octadec-11-enoyl-sn-glycerol 3-phosphate + H+ + Phosphate  (cytosol)
   Genes: EcSMS35_3352

78. 1-octadec-7-enoyl-sn-glycerol 3-phosphate O-acyltransferase (n-C18:1), EC 2.3.1.51
   1-octadec-11-enoyl-sn-glycerol 3-phosphate + Cis-octadec-11-enoyl-[acyl-carrier protein] (n-C18:1) -> Acyl carrier protein + 1,2-dioctadec-11-enoyl-sn-glycerol 3-phosphate  (cytosol)
   Genes: plsC [EcSMS35_3309]

79. CDP-diacylglycerol synthetase (n-C18:1), EC 2.7.7.41
   CTP + H+ + 1,2-dioctadec-11-enoyl-sn-glycerol 3-phosphate -> CDP-1,2-dioctadec-11-enoylglycerol + Diphosphate  (cytosol)
   Genes: cdsA1 [EcSMS35_0186]

80. CDP-Diacylglycerol pyrophostatase (n-C18:1), EC 3.6.1.26
   CDP-1,2-dioctadec-11-enoylglycerol + H2O -> CMP + 2 H+ + 1,2-dioctadec-11-enoyl-sn-glycerol 3-phosphate  (cytosol)
   Genes: cdh [EcSMS35_4358]

81. Phosphatidate phosphatase (n-C18:1)
   H2O + 1,2-dioctadec-11-enoyl-sn-glycerol 3-phosphate -> 1,2-Diacyl-sn-glycerol (dioctadec-11-enoyl, n-C18:1) + Phosphate  (cytosol)
   Genes: pgpB [EcSMS35_1851]

82. Diacylglycerol kinase (n-C18:1)
   1,2-Diacyl-sn-glycerol (dioctadec-11-enoyl, n-C18:1) + ATP -> ADP + H+ + 1,2-dioctadec-11-enoyl-sn-glycerol 3-phosphate  (cytosol)
   Genes: dgkA [EcSMS35_4504]

83. Phosphatidylserine syntase (n-C18:1), EC 2.7.8.8
   CDP-1,2-dioctadec-11-enoylglycerol + L-Serine -> CMP + H+ + Phosphatidylserine (dioctadec-11-enoyl, n-C18:1)  (cytosol)
   Genes: pssA [EcSMS35_2738]

84. Phosphatidylserine decarboxylase (n-C18:1), EC 4.1.1.65
   H+ + Phosphatidylserine (dioctadec-11-enoyl, n-C18:1) -> CO2 + Phosphatidylethanolamine (dioctadec-11-enoyl, n-C18:1)  (cytosol)
   Genes: psd [EcSMS35_4631]

85. Cyclopropane fatty acid synthase (Phosphatidylethanolamine, n-C18:0), EC 2.1.1.79
   2 S-Adenosyl-L-methionine + Phosphatidylethanolamine (dioctadec-11-enoyl, n-C18:1) -> 2 S-Adenosyl-L-homocysteine + Cyclopropane phosphatidylethanolamine (dioctadec-11,12-cyclo-anoyl, n-C18:0 cyclo) + 2 H+  (cytosol)
   Genes: cfa [EcSMS35_1536]

86. Phosphatidylglycerol synthase (n-C18:1), EC 2.7.8.5
   CDP-1,2-dioctadec-11-enoylglycerol + Glycerol 3-phosphate -> CMP + H+ + Phosphatidylglycerophosphate (dioctadec-11-enoyl, n-C18:1)  (cytosol)
   Genes: pgsA [EcSMS35_1271]

87. Phosphatidylglycerol phosphate phosphatase (n-C18:1), EC 3.1.3.27
   H2O + Phosphatidylglycerophosphate (dioctadec-11-enoyl, n-C18:1) -> Phosphatidylglycerol (dioctadec-11-enoyl, n-C18:1) + Phosphate  (cytosol)
   Genes: pgpB [EcSMS35_1851] or pgpA [EcSMS35_0454]

88. Cyclopropane fatty acid synthase (Phosphatidylglycerol, n-C18:0), EC 2.1.1.79
   2 S-Adenosyl-L-methionine + Phosphatidylglycerol (dioctadec-11-enoyl, n-C18:1) -> 2 S-Adenosyl-L-homocysteine + Cyclopropane phosphatidylglycerol (dioctadec-11,12-cyclo-anoyl, n-C18:0 cyclo) + 2 H+  (cytosol)
   Genes: cfa [EcSMS35_1536]

89. Lysophospholipase L2 (acyltransferase, 2-acyl-glycerophosphoethanolamine, n-C18:1)
   2-Acyl-sn-glycero-3-phosphoethanolamine (n-C18:1) + Phosphatidylglycerol (dioctadec-11-enoyl, n-C18:1) -> Acyl phosphatidylglycerol (n-C18:1) + Sn-Glycero-3-phosphoethanolamine  (cytosol)
   Genes: pldB [EcSMS35_4192]

90. Lysophospholipase L2 (acyltransferase, 2-acyl-glycerophosphoglycerol, n-C18:1)
   2-Acyl-sn-glycero-3-phosphoglycerol (n-C18:1) + Phosphatidylglycerol (dioctadec-11-enoyl, n-C18:1) -> Acyl phosphatidylglycerol (n-C18:1) + Glycerophosphoglycerol  (cytosol)
   Genes: pldB [EcSMS35_4192]

91. Glycerol-3-phosphate acyltransferase (C12:0), EC 2.3.1.15
   Dodecanoyl-ACP (n-C12:0ACP) + Glycerol 3-phosphate -> 1-dodecanoyl-sn-glycerol 3-phosphate + Acyl carrier protein  (cytosol)
   Genes: acpP [EcSMS35_2033] and plsB [EcSMS35_4503]

92. Glycerol-3-phosphate acyltransferase (C14:0), EC 2.3.1.15
   Glycerol 3-phosphate + Myristoyl-ACP (n-C14:0ACP) -> 1-tetradecanoyl-sn-glycerol 3-phosphate + Acyl carrier protein  (cytosol)
   Genes: acpP [EcSMS35_2033] and plsB [EcSMS35_4503]

93. Glycerol-3-phosphate acyltransferase (C14:1), EC 2.3.1.15
   Glycerol 3-phosphate + Cis-tetradec-7-enoyl-[acyl-carrier protein] (n-C14:1) -> 1-tetradec-7-enoyl-sn-glycerol 3-phosphate + Acyl carrier protein  (cytosol)
   Genes: acpP [EcSMS35_2033] and plsB [EcSMS35_4503]

94. Glycerol-3-phosphate acyltransferase (C16:0), EC 2.3.1.15
   Glycerol 3-phosphate + Palmitoyl-ACP (n-C16:0ACP) -> 1-hexadecanoyl-sn-glycerol 3-phosphate + Acyl carrier protein  (cytosol)
   Genes: acpP [EcSMS35_2033] and plsB [EcSMS35_4503]

95. Glycerol-3-phosphate acyltransferase (C16:1), EC 2.3.1.15
   Glycerol 3-phosphate + Cis-hexadec-9-enoyl-[acyl-carrier protein] (n-C16:1) -> 1-hexadec-9-enoyl-sn-glycerol 3-phosphate + Acyl carrier protein  (cytosol)
   Genes: acpP [EcSMS35_2033] and plsB [EcSMS35_4503]

96. Glycerol-3-phosphate acyltransferase (C18:0), EC 2.3.1.15
   Glycerol 3-phosphate + Octadecanoyl-ACP (n-C18:0ACP) -> 1-octadecanoyl-sn-glycerol 3-phosphate + Acyl carrier protein  (cytosol)
   Genes: acpP [EcSMS35_2033] and plsB [EcSMS35_4503]

97. Glycerol-3-phosphate acyltransferase (C18:1), EC 2.3.1.15
   Glycerol 3-phosphate + Cis-octadec-11-enoyl-[acyl-carrier protein] (n-C18:1) -> 1-octadec-11-enoyl-sn-glycerol 3-phosphate + Acyl carrier protein  (cytosol)
   Genes: acpP [EcSMS35_2033] and plsB [EcSMS35_4503]

98. Lysophospholipase L2 (acyltransferase, 2-acyl-glycerophosphoglycerol, n-C12:0)
   2-Acyl-sn-glycero-3-phosphoglycerol (n-C12:0) + Phosphatidylglycerol (didodecanoyl, n-C12:0) -> Acyl phosphatidylglycerol (n-C12:0) + Glycerophosphoglycerol  (cytosol)
   Genes: pldB [EcSMS35_4192]

99. Acylphosphatase (C12:0)
   Dodecanoly-phosphate (n-C12:0) + H2O -> Dodecanoate (n-C12:0) + 2 H+ + Phosphate  (cytosol)
   Genes: EcSMS35_2149

100. 2-acyl-glycerophospho-ethanolamine acyltransferase (n-C12:0)
   2-Acyl-sn-glycero-3-phosphoethanolamine (n-C12:0) + ATP + Dodecanoate (n-C12:0) -> AMP + Phosphatidylethanolamine (didodecanoyl, n-C12:0) + Diphosphate  (cytosol)
   Genes: aas [EcSMS35_2984]

101. 2-acyl-glycerophospho-glycerol acyltransferase (n-C12:0)
   2-Acyl-sn-glycero-3-phosphoglycerol (n-C12:0) + ATP + Dodecanoate (n-C12:0) -> AMP + Phosphatidylglycerol (didodecanoyl, n-C12:0) + Diphosphate  (cytosol)
   Genes: aas [EcSMS35_2984]

102. Acyl-(acyl carrier protein):phosphate acyltransferase (C14:0)
   H+ + Myristoyl-ACP (n-C14:0ACP) + Phosphate -> Acyl carrier protein + Tetradecanoyl-phosphate (n-C14:0)  (cytosol)
   Genes: acpP [EcSMS35_2033] and plsX [EcSMS35_2037]

103. Acylphosphatase (C14:0)
   H2O + Tetradecanoyl-phosphate (n-C14:0) -> 2 H+ + Phosphate + Tetradecanoate (n-C14:0)  (cytosol)
   Genes: EcSMS35_2149

104. 2-acyl-glycerophospho-ethanolamine acyltransferase (n-C14:0)
   2-Acyl-sn-glycero-3-phosphoethanolamine (n-C14:0) + ATP + Tetradecanoate (n-C14:0) -> AMP + Phosphatidylethanolamine (ditetradecanoyl, n-C14:0) + Diphosphate  (cytosol)
   Genes: aas [EcSMS35_2984]

105. 2-acyl-glycerophospho-glycerol acyltransferase (n-C14:0)
   2-Acyl-sn-glycero-3-phosphoglycerol (n-C14:0) + ATP + Tetradecanoate (n-C14:0) -> AMP + Phosphatidylglycerol (ditetradecanoyl, n-C14:0) + Diphosphate  (cytosol)
   Genes: aas [EcSMS35_2984]

106. Acyl-(acyl carrier protein):phosphate acyltransferase (C14:1)
   H+ + Phosphate + Cis-tetradec-7-enoyl-[acyl-carrier protein] (n-C14:1) -> Acyl carrier protein + Tetradecanoyl-phosphate (n-C14:1)  (cytosol)
   Genes: acpP [EcSMS35_2033] and plsX [EcSMS35_2037]

107. Acylphosphatase (C14:1)
   H2O + Tetradecanoyl-phosphate (n-C14:1) -> 2 H+ + Phosphate + Tetradecenoate (n-C14:1)  (cytosol)
   Genes: EcSMS35_2149

108. 2-acyl-glycerophospho-ethanolamine acyltransferase (n-C14:1)
   2-Acyl-sn-glycero-3-phosphoethanolamine (n-C14:1) + ATP + Tetradecenoate (n-C14:1) -> AMP + Phosphatidylethanolamine (ditetradec-7-enoyl, n-C14:1) + Diphosphate  (cytosol)
   Genes: aas [EcSMS35_2984]

109. 2-acyl-glycerophospho-glycerol acyltransferase (n-C14:1)
   2-Acyl-sn-glycero-3-phosphoglycerol (n-C14:1) + ATP + Tetradecenoate (n-C14:1) -> AMP + Phosphatidylglycerol (ditetradec-7-enoyl, n-C14:1) + Diphosphate  (cytosol)
   Genes: aas [EcSMS35_2984]

110. Acyl-(acyl carrier protein):phosphate acyltransferase (C16:0)
   H+ + Palmitoyl-ACP (n-C16:0ACP) + Phosphate -> Acyl carrier protein + Hexadecanoyl-phosphate (n-C16:0)  (cytosol)
   Genes: acpP [EcSMS35_2033] and plsX [EcSMS35_2037]

111. Acylphosphatase (C16:0)
   H2O + Hexadecanoyl-phosphate (n-C16:0) -> 2 H+ + Hexadecanoate (n-C16:0) + Phosphate  (cytosol)
   Genes: EcSMS35_2149

112. 2-acyl-glycerophospho-ethanolamine acyltransferase (n-C16:0), EC 2.3.1.40
   2-Acyl-sn-glycero-3-phosphoethanolamine (n-C16:0) + ATP + Hexadecanoate (n-C16:0) -> AMP + Phosphatidylethanolamine (dihexadecanoyl, n-C16:0) + Diphosphate  (cytosol)
   Genes: aas [EcSMS35_2984]

113. 2-acyl-glycerophospho-glycerol acyltransferase (n-C16:0)
   2-Acyl-sn-glycero-3-phosphoglycerol (n-C16:0) + ATP + Hexadecanoate (n-C16:0) -> AMP + Phosphatidylglycerol (dihexadecanoyl, n-C16:0) + Diphosphate  (cytosol)
   Genes: aas [EcSMS35_2984]

114. Acyl-(acyl carrier protein):phosphate acyltransferase (C16:1)
   H+ + Cis-hexadec-9-enoyl-[acyl-carrier protein] (n-C16:1) + Phosphate -> Acyl carrier protein + Hexadecanoyl-phosphate (n-C16:1)  (cytosol)
   Genes: acpP [EcSMS35_2033] and plsX [EcSMS35_2037]

115. Acylphosphatase (C16:1)
   H2O + Hexadecanoyl-phosphate (n-C16:1) -> 2 H+ + Hexadecenoate (n-C16:1) + Phosphate  (cytosol)
   Genes: EcSMS35_2149

116. 2-acyl-glycerophospho-ethanolamine acyltransferase (n-C16:1)
   2-Acyl-sn-glycero-3-phosphoethanolamine (n-C16:1) + ATP + Hexadecenoate (n-C16:1) -> AMP + Phosphatidylethanolamine (dihexadec-9enoyl, n-C16:1) + Diphosphate  (cytosol)
   Genes: aas [EcSMS35_2984]

117. 2-acyl-glycerophospho-glycerol acyltransferase (n-C16:1)
   2-Acyl-sn-glycero-3-phosphoglycerol (n-C16:1) + ATP + Hexadecenoate (n-C16:1) -> AMP + Phosphatidylglycerol (dihexadec-9-enoyl, n-C16:1) + Diphosphate  (cytosol)
   Genes: aas [EcSMS35_2984]

118. Acyl-(acyl carrier protein):phosphate acyltransferase (C18:0)
   H+ + Octadecanoyl-ACP (n-C18:0ACP) + Phosphate -> Acyl carrier protein + Octadecanoyl-phosphate (n-C18:0)  (cytosol)
   Genes: acpP [EcSMS35_2033] and plsX [EcSMS35_2037]

119. Acylphosphatase (C18:0)
   H2O + Octadecanoyl-phosphate (n-C18:0) -> 2 H+ + Octadecanoate (n-C18:0) + Phosphate  (cytosol)
   Genes: EcSMS35_2149

120. 2-acyl-glycerophospho-ethanolamine acyltransferase (n-C18:0), EC 2.3.1.40
   2-Acyl-sn-glycero-3-phosphoethanolamine (n-C18:0) + ATP + Octadecanoate (n-C18:0) -> AMP + Phosphatidylethanolamine (dioctadecanoyl, n-C18:0) + Diphosphate  (cytosol)
   Genes: aas [EcSMS35_2984]

121. 2-acyl-glycerophospho-glycerol acyltransferase (n-C18:0)
   2-Acyl-sn-glycero-3-phosphoglycerol (n-C18:0) + ATP + Octadecanoate (n-C18:0) -> AMP + Phosphatidylglycerol (dioctadecanoyl, n-C18:0) + Diphosphate  (cytosol)
   Genes: aas [EcSMS35_2984]

122. Acyl-(acyl carrier protein):phosphate acyltransferase (C18:1)
   H+ + Cis-octadec-11-enoyl-[acyl-carrier protein] (n-C18:1) + Phosphate -> Acyl carrier protein + Octadecanoyl-phosphate (n-C18:1)  (cytosol)
   Genes: acpP [EcSMS35_2033] and plsX [EcSMS35_2037]

123. Acylphosphatase (C18:1)
   H2O + Octadecanoyl-phosphate (n-C18:1) -> 2 H+ + Octadecenoate (n-C18:1) + Phosphate  (cytosol)
   Genes: EcSMS35_2149

Subsystem: Glycerophospholipid Metabolism